# CymR regulon

Organism: Bacillus amyloliquefaciens FZB42
Source: RegPrecise 3
Regulator type: Transcription factor
Regulation mode: repressor
Size: 31 genes in 7 operons
Method: comparative genomics reconstruction; positions are relative to the first gene's start codon

Regulated operons:
- yrrT-mtn-mccA-mccB-yrhC. Site: TAATCCATACTATACTCATAGGAATTA at -49 (score 5.9). Genes: yrrT (RBAM_024380): SAM-dependent methyltransferase; mtn (RBAM_024370): 5'-methylthioadenosine nucleosidase (EC 3.2.2.16) / S-adenosylhomocysteine nucleosidase (EC 3.2.2.9); mccA (RBAM_024360): Cystathionine beta-synthase (EC 4.2.1.22); mccB (RBAM_024350): Cystathionine gamma-lyase (EC 4.4.1.1); yrhC (RBAM_024340): Hypothetical protein.
- cysH-cysP-sat-cysC-ylnD-sirB-sirC. Site: TTATTCCTATCAAAAAACTCGGGTTGA at -299 (score 4.7). Genes: cysH (RBAM_015400): Phosphoadenylyl-sulfate reductase (EC 1.8.4.8); cysP (RBAM_015410): Sulfate permease, Pit-type; sat (RBAM_015420): Sulfate adenylyltransferase, dissimilatory-type (EC 2.7.7.4); cysC (RBAM_015430): Adenylylsulfate kinase (EC 2.7.1.25); ylnD (RBAM_015440): Uroporphyrinogen-III methyltransferase (EC 2.1.1.107); sirB (RBAM_015450): Sirohydrochlorin ferrochelatase (EC 4.99.1.4); sirC (RBAM_015460): Siroheme synthase / Precorrin-2 oxidase (EC 1.3.1.76).
- ydbM. Site: TAATACTTATTAACTTTATCGGAATTA at -82 (score 6). Genes: ydbM (RBAM_004850): Acyl-CoA dehydrogenase, short-chain specific (EC 1.3.99.2).
- ytlI. Site: TAATTCCAATTTGTTTACTAAGCTTTG at -100 (score 5.3). Genes: ytlI (RBAM_030860): Transcriptional regulator, LysR family.
- yxeK-yxeL-yxeM-yxeN-yxeO-yxeP-yxeQ. Site: TTATTCTTATAAAATTACTAGGAAATA at -85 (score 6). Genes: yxeK (RBAM_003900): Putative monooxygenase; yxeL (RBAM_003910): Putative acetyltransferase; yxeM (RBAM_003920): Amino acid ABC superfamily ATP binding cassette transporter, binding protein; yxeN (RBAM_003930): Amino acid ABC superfamily ATP binding cassette transporter, membrane protein; yxeO (RBAM_003940): Amino acid ABC superfamily ATP binding cassette transporter, ABC protein; yxeP (RBAM_003950): Uncharacterized hydrolase; yxeQ (RBAM_003960): Hypothetical protein.
- cysK. Site: TAATACCAATAAATTTAGTCGGAAATT at -39 (score 5.8). Genes: cysK (RBAM_000840): Cysteine synthase (EC 2.5.1.47).
- ytmI-ytmJ-ytmK-ytmL-ytmM-ytmN-ytmO-ytnI-ytnJ. Site: CAAAGCTTAGTAAACAAATTGGAATTA at -54 (score 5.3). Genes: ytmI (RBAM_030850): Putative N-acetyltransferase; ytmJ (RBAM_030840): Sulfur containing amino acid ABC transporter binding lipoprotein; ytmK (RBAM_030830): Sulfur-containing amino acid ABC transporter binding lipoprotein; ytmL (RBAM_030820): Sulfur-containing amino acid ABC transporter (permease); ytmM (RBAM_030810): Sulfur-containing amino acid ABC transporter (permease); ytmN (RBAM_030800): Sulfur-containing amino-acid ABC transporter (ATP-binding protein); ytmO (RBAM_030790): putative monooxygenase; ytnI (RBAM_030780): glutaredoxin; ytnJ (RBAM_030770): Putative monooxygenase.

Biological process: Cysteine metabolism
Effector: O-acetyl-L-serine; CysK, cysteine synthetase
Regulator family: Rrf2
Regulator locus tag: RBAM_024630
Regulog: CymR - Bacillales
